NCEH1 (Homo sapiens): relations recorded in Comparative Toxicogenomics Database
This database curates links between chemicals and genes. Its gene-to-gene pairs are inferred by rule, often only because both genes are linked to the same chemical, so the cited papers may not show a direct effect.

NCEH1 has its expression controlled by INS [PMID 28628672].
NCEH1 has its state changed by AQP7 [PMID 11972053, 32406909]; AQP9 [PMID 11972053, 19341753, 32406909]; AS3MT [PMID 28537708, 32406909]; CTSL [PMID 23968587, 32406909]; CXCL8 [PMID 25435355, 28238931]; GSTO1 [PMID 16930657, 32406909]; HSPA1A [PMID 25435355, 31730894]; PNP [PMID 12928150, 19248796, 32406909]; SLCO1B1 [PMID 16479312, 32406909].
NCEH1 is affected by (-)-demecolcine [PMID 23649840]; 2,2',4,4'-Tetrabromodiphenyl ether [PMID 31675489]; 2,4-dibromophenyl 2,4,6-tribromophenyl ether [PMID 31675489]; 2-palmitoylglycerol [PMID 37199045]; 3-isobutyl-1-methyl-7H-xanthine [PMID 28628672]; 4,4'-sulfonyldiphenol [PMID 28628672]; Aflatoxin B2 alpha [PMID 30157460]; Arsenic Trioxide [PMID 20458559]; CGP 52608 [PMID 28238834]; Copper [PMID 24690739]; Dasatinib [PMID 20579391]; N(alpha)-methyl-L-tryptophan [PMID 31054353]; Vincristine [PMID 23649840]; aflatoxin B1 [PMID 20106945, 22100608]; all-trans-retinoic acid [PMID 33167477]; aristolochic acid A [PMID 33212167]; arsenite(3-) [PMID 32406909]; benzo[a]pyrene [PMID 25435355, 27901495, 32234424]; benzo[a]pyrene diol epoxide I [PMID 19150397]; bisphenol A [PMID 28628672, 29275510, 30816183, 31601247, 31675489, 32528016 and 1 more]; chlorpyrifos [PMID 32171938]; copper(II) sulfate [PMID 19549813]; crocidolite asbestos [PMID 18687144]; cyclosporin A [PMID 25562108]; dexamethasone [PMID 28628672].
NCEH1 is affected by disulfiram [PMID 24690739]; entinostat [PMID 27188386]; ethyl methanesulfonate [PMID 23649840]; formaldehyde [PMID 23649840]; fulvestrant [PMID 31601247]; hydrogen peroxide [PMID 20044591]; indometacin [PMID 28628672]; ivermectin [PMID 32959892]; methyl methanesulfonate [PMID 23649840]; nickel atom [PMID 24768652, 25583101]; paracetamol [PMID 21420995]; quercetin [PMID 21632981]; tetrahydropalmatine [PMID 20109541]; trichostatin A [PMID 24935251]; triclosan [PMID 30510588]; tris(2-butoxyethyl) phosphate [PMID 29024780]; valproic acid [PMID 23179753, 24935251, 25979313, 27188386, 28001369, 29154799]; vorinostat [PMID 27188386].
NCEH1 is in a complex with G3BP1; RORA.